phosphatidylcholine acyl editing

Organisms with evidence: Carthamus tinctorius
Source: MetaCyc

Steps:
1. a phosphatidylcholine + H2O => a 2-acyl-sn-glycero-3-phosphocholine + a fatty acid + H+ (EC 3.1.1.32; PHOSPHOLIPASE-A1-RXN)
   enzyme: phospholipase A1 [Homo sapiens], encoded by PLA/AT5 (Q96KN8)
   enzyme: phospholipase A1 [Homo sapiens], encoded by PLA/AT3 (P53816); located in cytoplasm, endoplasmic reticulum, peroxisomal membrane, peroxisome
   enzyme: phosphatidylcholine sn-1 acylhydrolase [Arabidopsis thaliana], encoded by DAD1 (At2g44810)
   enzyme: phospholipase A1 [Homo sapiens], encoded by PLA/AT2 (Q9NWW9); located in membrane, cytoplasm
   enzyme: phospholipase A1 [Homo sapiens], encoded by PLA/AT4 (Q9UL19), PLA/AT1 (Q9HDD0); located in membrane
   enzyme: phospholipase A1 [Arabidopsis thaliana], encoded by LCAT3 (At3g03310)
2. a phosphatidylcholine + H2O => a 1-acyl-sn-glycero-3-phosphocholine + a fatty acid + H+ (EC 3.1.1.4; PHOSPHOLIPASE-A2-RXN)
   enzyme: phospholipase A2, gene not recorded (protein AtPLA IVA); cofactors: Ca2+; inhibited by 5,8,11,14-icosatetraynoate, nordihydroguaiaretate
   enzyme: phospholipase A2 [Arabidopsis thaliana], encoded by AtsPLA2-alpha (At2g06925); cofactors: Ca2+
   enzyme: phosphatidylcholine sn-2 acylhydrolase [Homo sapiens], encoded by PLA2G1B (P04054); located in secretory granule, cytosol, extracellular space
   enzyme: phosphatidylcholine 2-acylhydrolase [Homo sapiens], encoded by PLA2G4A (P47712); cofactors: Ca2+; located in cytoplasm, membrane, cytosol
   enzyme: phospholipase A2 [Homo sapiens], encoded by PLA/AT3 (P53816); located in cytoplasm, endoplasmic reticulum, peroxisomal membrane, peroxisome
   enzyme: phospholipase A2 [Arabidopsis thaliana], encoded by AtsPLA2-gamma (At4g29460); cofactors: Ca2+; located in extracellular space
   enzyme: phospholipase A2 [Arabidopsis thaliana], encoded by PLA IVA
3. a long-chain fatty acid + coenzyme A + ATP => a long-chain fatty acyl-CoA + diphosphate + AMP (EC 6.2.1.3; RXN-7904)
   enzyme: long-chain-fatty-acid-CoA ligase [Arabidopsis thaliana], encoded by LACS5 (At4g11030), LACS3 (At1g64400), LACS1 (At2g47240), LACS4 (At4g23850), LACS8 (At2g04350)
   enzyme: long-chain-fatty-acid-CoA ligase [Arabidopsis thaliana], encoded by LACS9 (At1g77590); located in plastid envelope
   enzyme: long-chain acyl-CoA synthetase [Arabidopsis thaliana], encoded by LACS7 (At5g27600), LACS6 (At3g05970); located in peroxisome
   enzyme: Very long-chain acyl-CoA synthetase [Homo sapiens], encoded by SLC27A2 (O14975); located in peroxisomal membrane, endoplasmic reticulum, peroxisomal lumen
   enzyme: long-chain acyl-CoA synthetase [Rattus norvegicus], encoded by Acs1 (P18163); cofactors: Mg2+; inhibited by triacsin C (competitive), 5,8,11,14-icosatetraynoate; located in endoplasmic reticulum membrane, mitochondrion
   enzyme: long-chain-fatty-acid—CoA ligase [Homo sapiens], encoded by ACSL1 (P33121)
   enzyme: long-chain-fatty-acid—CoA ligase, gene not recorded
   enzyme: long-chain-fatty-acid-CoA ligase [Botryococcus braunii], encoded by FX056196
   follows step 1
4. a phosphatidylcholine + coenzyme A <=> an acyl-CoA + a 1-acyl-sn-glycero-3-phosphocholine (EC 2.3.1.23; 2.3.1.23-RXN)
   enzyme: lysophosphatidylcholine acyltransferase [Xanthomonas campestris], encoded by Xc_0188 (A0A0H2X454), Xc_0238 (A0A0H2X4B4); located in inner membrane (sensu Gram-negative Bacteria)
   enzyme: 1-acylglycerophosphocholine O-acyltransferase [Homo sapiens], encoded by LPCAT4 (Q643R3); located in endoplasmic reticulum lumen
   enzyme: TAfaZzin [Saccharomyces cerevisiae], encoded by TAZ1 (YPR140W)
   enzyme: acyl-CoA:lysophosphatidylcholine acyltransferase [Carthamus tinctorius], encoded by LPCAT (W0C960)
   follows step 1, 2

Genes (29): PLA/AT5, PLA/AT3, DAD1, PLA/AT2, PLA/AT4, PLA/AT1, LCAT3, AtsPLA2-alpha, PLA2G1B, PLA2G4A, AtsPLA2-gamma, PLA IVA, LACS5, LACS9, LACS3, LACS7, LACS1, LACS4, SLC27A2, LACS6, Acs1, LACS8, ACSL1, FX056196, Xc_0188, LPCAT4, TAZ1, Xc_0238, LPCAT

Identifier: PWY-6803
Pathway class: Fatty Acid and Lipid Biosynthesis
Linked pathways: a long-chain fatty acyl-CoA -> diacylglycerol and triacylglycerol biosynthesis; an acyl-CoA -> diacylglycerol and triacylglycerol biosynthesis
Expected taxonomic range: Spermatophyta
References: PMID 19329563, 6497849

Summary:
Triacyglycerols (TAG) from vegetable oils are a major source of essential fatty acids in human diet, namely polyunsaturated fatty acids (PUFA) linoleate (18:2) and linolenate (18:3). In oilseeds, TAG is synthesized via the Kennedy pathway, where the precursor diacylglycerol (DAG) is de novo synthesized from glycerol-3-phosphate. In addition to the Kennedy pathway, there are several other paths supplying DAG for TAG biosynthesis during seed development in plants [PMID 19329563]. They involve a reverse activity of CDP-choline:1,2-diacylglycerol cholinephosphotransferas, and/or a novel enzyme phosphatidylcholine:diacylglycerol cholinephosphotransferase. Since further desaturation of 18:1 to form 18:2 and 18:3 occurs mainly in phosphatidylcholine (PC), these alternative paths can provide PC-derived DAG species which are enriched in PUFA for TAG synthesis. Further more, an acyl editing (acyl exchange) mechanism also exists that can further enrich PUFA in oilseed TAG [PMID 19329563].

Acyl exchange between acyl-CoA and PC has been detected in a number of plant species including microsomal preparations of developing safflower cotyledons [PMID 6497849] and developing soybean embryos [PMID 19329563]. Further experiments are required to reveal whether a reverse activity of acyl-CoA:lysophosphatidylcholine acyltransferase (LPCAT, 2.3.1.23) or a phospholipase A (3.1.1.4, 3.1.1.32), or both are involved in acyl-CoA and lysophosphatidylcholine generation [PMID 19329563]. In either case, PC-derived acyl-CoAs, which are rich in PUFA, can feed into the Kennedy pathway for TAG synthesis. Lysophosphatidylcholines can be converted back to PC to replenish the PC pool by the forward reaction of 2.3.1.23. In addition, in the forward reaction de novo synthesized acyl-CoAs can be incorporated into PC.
